Regulon: IscR regulon
Species: Glaciecola sp. HTCC2999
Database: RegPrecise 3
Biological process: Iron-sulfur cluster biogenesis
Effector: Iron-sulfur cluster redox state
Regulator family: Rrf2
Regulator locus tag: GHTCC_010100002924
Regulog: IscR - Alteromonadales
Regulator type: Transcription factor
Regulation mode: activator (repressor)
Size: 9 genes in 3 operons
Method: comparative genomics reconstruction; positions are relative to the first gene's start codon

Regulated operons:
Operon iscR-iscS-iscU-iscA-hscB-hscA-fdx
  Sites: ATACTTGACTAAATTAGTCGGTTAA at -87 (score 7); ATACTTGACTAATTTAGTCGGGTAA at -62 (score 7.3)
  iscR (GHTCC_010100002924): Iron-sulfur cluster regulator IscR
  iscS (GHTCC_010100002929): Cysteine desulfurase (EC 2.8.1.7), IscS subfamily
  iscU (GHTCC_010100002934): Iron-sulfur cluster assembly scaffold protein IscU
  iscA (GHTCC_010100002939): Iron binding protein IscA for iron-sulfur cluster assembly
  hscB (GHTCC_010100002944): Chaperone protein HscB
  hscA (GHTCC_010100002949): Chaperone protein HscA
  fdx (GHTCC_010100002954): ferredoxin, 2Fe-2S type, ISC system
Operon erpA
  Site: ATACTTGATGAATTTACTCAAGTAT at -66 (score 6.6)
  erpA (GHTCC_010100001060): ErpA, essential respiratory protein A / probable iron binding protein from the HesB_IscA_SufA family
Operon nfuA
  Site: ATACTTGACTGTTTTAGTCGGGTAA at -72 (score 6.7)
  nfuA (GHTCC_010100008811): NfuA Fe-S protein maturation
